Gene members (green rectangle) in the PPAR signaling pathway that are regulated by maternal high fructose in the male offspring kidney at one day of age (red stars)
PPARs Link Early Life Nutritional Insults to Later Programmed Hypertension and Metabolic Syndrome. You-Lin Tain, et al. Int J Mol Sci. 2016 Jan;17(1):20. PMC4730267, F2

Gene members (green rectangle) in the PPAR signaling pathway that are regulated by maternal high fructose in the male offspring kidney at one day of age (red stars). Data were analyzed using the KEGG pathway feature of the DAVID software []. Solid line, downstream signal and PPAR target genes; Dotted line, PPARs regulated mechanisms.

Text mining of the figure suggests these Homo sapiens genes: PLTP, APC2, LPL, MMP1, UCP1, ILK
